Olfr467 (MGI:MGI:3030301)
GO-CAM causal activity model. Organism: Mus musculus.

Annotated activities:
- Or5p5 acts causally upstream of or within sensory perception of smell [sequence alignment: PMID 14611657]
- Or5p5 acts causally upstream of or within G protein-coupled receptor signaling pathway [sequence alignment: PMID 14611657]
- Or5p5 has olfactory receptor activity [sequence alignment: PMID 14611657]
Other statements:
- Or5p5 (located in membrane) [sequence alignment: PMID 14611657]